pathway: Ethylbenzene degradation

ModelSEED model template for mycobacteria. Each reaction is followed by the functional roles that bring it into a model.

NADH + O2 + H+ + Ethylenzene <=> NAD + cis-1,2-Dihydro-3-ethylcatechol (rxn03740; conditional)
NAD + cis-1,2-Dihydro-3-ethylcatechol <=> NADH + H+ + 3-Ethylcatechol (rxn03624; conditional)
O2 + 3-Ethylcatechol <=> H+ + 2-Hydroxy-6-oxo-octa-2,4-dienoate (rxn03716; gapfilling)
H2O + 2-Hydroxy-6-oxo-octa-2,4-dienoate <=> H+ + Propionate + Oxopent-4-enoate (rxn03667; conditional)
ATP + CoA + Benzoyl acetate <=> PPi + AMP + Benzoyl acetyl-CoA (rxn03752; conditional)
CoA + Benzoyl acetyl-CoA <=> Acetyl-CoA + Benzoyl-CoA (rxn03796; conditional)
CO2 + Acetophenone <=> H+ + Benzoyl acetate (rxn03753; conditional)
O2 + 2 Acetophenone <=> 2 2-Hydroxyacetophenone (rxn03727; conditional)
NADH + O2 + H+ + Ethylenzene <=> H2O + NAD + (S)-1-Phenylethanol (rxn11656; conditional)
NADH + O2 + H+ + (S)-1-Phenylethanol <=> 2 H2O + NAD + Acetophenone (rxn11657; conditional)